Organism: Homo sapiens
Source: DisGeNet, disease

Members (9):
CSF1, DCSTAMP, NUP205, OPTN, PML, RIN3, SQSTM1, TNFRSF11A, ZNF687

Category: Osteitis Deformans